Organism: Homo sapiens

Receptors in cell-cell communication lists:
EFNB1 (Ephrin-B1): listed by Cellinker (via LIANA)

Ligand: CLDN4
Protein name: Claudin-4